Caption: A snapshot of some of the transcriptome changes in S. mutans when co-cultured with C. albicans. Overall, the data reveal that the presence of C. albicans enhances sugar metabolism and metabolic fitness, and alters competence gene expression in S. mutans. (A) Up-regulation of the scrA gene encoding a high-affinity sucrose PTS permease (EIIScr) and possibly in concert with the product of the pttB gene encoding the trehalose-PTS (EIITre) facilitates internalization of sucrose as sucrose-6-phosphate, with the glucose moiety carrying the phosphate group. Glucose-6-phosphate and fructose are produced via the action of ScrB, and ScrK used ATP to convert the fructose to fructose-6-phosphate. Both of these phosphohexoses can enter the glycolytic pathway. When S. mutans is growing in the presence of C. albicans, pyruvate metabolism can be affected by the availability of glycolytic intermediates. (B) The presence of C. albicans also appears to up-regulate the production of the CiaRH two component signal transduction system (TCSTS), which modulates acid tolerance, sucrose-dependent adherence and biofilm formation in S. mutans. (C) Another signaling system in S. mutans, the CSP-ComDE pathway, is affected by C. albicans. ComC (▲) is secreted and processed by ComAB to produce CSP (see text for more detail) and this peptide is then detected by the ComDE TCSTS. ComE directly activates bacteriocin production and CSP indirectly stimulates the development of genetic competence, as well as influencing cell. Indeed, changes of CSP-comDE pathway via down-regulation of comC can lead to down-regulation of downstream bacteriocin genes (e.g., nlmAB) and decreases in expression of late competence genes (comYABCD). Red letters indicate up-regulated genes, blue letters show down-regulated genes.
Paper: RNA-Seq Reveals Enhanced Sugar Metabolism in Streptococcus mutans Co-cultured with Candida albicans within Mixed-Species Biofilms. Jinzhi He, et al. Front Microbiol. 2017;8:1036. PMC5462986, FIGURE 6
Pathway figure: Snapshot of some of the transcriptome changes in S
